F420H2:quinone oxidoreductase subunit J
KEGG ortholog K22177
Symbol: fqoJ
EC: 1.1.98.4

[Functional classification]
- KEGG Orthology (KO) > Not Included in Pathway or Brite > Unclassified: metabolism > Enzymes with EC numbers
- Enzymes > 1. Oxidoreductases > 1.1  Acting on the CH-OH group of donors > 1.1.98  With other, known, physiological acceptors > 1.1.98.4  F420H2:quinone oxidoreductase

[Cross-references]
- COG: COG0839
- GO: 0052755

[References]
- Bruggemann H et al. Structure of the F420H2:quinone oxidoreductase of Archaeoglobus fulgidus identification and overproduction of the F420H2-oxidizing subunit. Eur J Biochem 267:5810-4 (2000) doi:10.1046/j.1432-1327.2000.01657.x
